The K+ Uptake Permease (KUP) Family (TC 2.A.72)
===============================================

Transporter Classification Database family. Class 2: Electrochemical Potential-driven Transporters; subclass 2.A: Porters (uniporters, symporters, antiporters). Superfamily: APC Superfamily. 17 transport systems.

2.A.72.1.1  Low affinity K+ uptake permease, KUP or TrkD. It has 12 established TMSs with four transmembrane acidic residues important for K+ uptake (Sato et al. 2014).
  Example: KUP of E. coli (P63183) [Bacteria]
  Substrates: potassium(1+)
  Protein: kup (P63183) - Low affinity potassium transport system protein Kup - Escherichia coli (strain K12) - 13 TMS - Cell inner membrane / Multi-pass membrane protein
  PMIDs: 8226635, 7686882, 8265357, 9278503, 16397293, 16738553, 2649491, 10214935, 11682179, 15919996
  Pfam: PF02705

2.A.72.1.2  Probable potassium transport system protein Kup
  Example: Kup of Methanosarcina acetivorans [Archaea]
  Substrates: potassium(1+)
  Protein: kup (Q8TL61) - Probable potassium transport system protein Kup - Methanosarcina acetivorans (strain ATCC 35395 / DSM 2834 / JCM 12185 / C2A) - 13 TMS - Cell membrane / Multi-pass membrane protein
  PMIDs: 11932238
  Pfam: PF02705

2.A.72.1.3  Probable potassium transport system protein, Kup 1 of 670 aas
  Example: Kup1 of Lactococcus lactis
  Substrates: potassium(1+)
  Protein: kup1 (Q9CHU5) - Probable potassium transport system protein Kup 1 - Lactococcus lactis subsp. lactis (strain IL1403) (Streptococcus lactis) - 11 TMS - Cell membrane / Multi-pass membrane protein

2.A.72.2.1  K+ uptake permease Yeast Hak1 of Debaryomyces (Schwanniomyces) occidentalis
  Substrates: potassium(1+)
  Protein: HAK1 (P50505) - High affinity potassium transporter - Schwanniomyces occidentalis (Yeast) (Debaryomyces occidentalis) - 13 TMS - Membrane / Multi-pass membrane protein
  PMIDs: 7621817
  Pfam: PF02705

2.A.72.2.2  The K+ uptake transporter, DhHAK1 (expressed when K+ starved) (Prista et al., 2007)YeastDhHAK1 of Debaryomyces hansenii (Q0G848)
  Substrates: potassium(1+)
  Protein: Q0G848 - DhHAK1 - Debaryomyces hansenii (Yeast) (Torulaspora hansenii) - 13 TMS - Membrane / Multi-pass membrane protein
  PMIDs: 17768246
  Pfam: PF02705

2.A.72.3.1  High affinity K+ transporter, KUP1 of 712 aas and 13 -15 TMSs. This protein and KUP2 in barely may play a role in drought resistance (Cai et al. 2019). HAK/KUP/KT8, GrAKT2.1 and GrAKT1.1 potassium channels may function in response to abiotic stress in Gossypium raimondii (Azeem et al. 2021).
  Example: AtKUP1 of Arabidopsis thaliana [Plants]
  Protein: POT1 (O22397) - Potassium transporter 1 - Arabidopsis thaliana (Mouse-ear cress) - 13 TMS - Cell membrane / Multi-pass membrane protein
  PMIDs: 9350997, 9477571, 9477572, 10617197, 11500563
  Pfam: PF02705

2.A.72.3.2  K+:H+ symporter, HAK1. Hak1p is produced at high levels but is down regluated by extracellular K and by expression of Trk1 (2.A.38.2.2) (Rivetta et al. 2013).
  Example: Hak1 of Neurospora crassa [Fungi]
  Substrates: potassium(1+), hydron
  Protein: O74724 - Hak1 aka HAK-1 - Neurospora crassa - 14 TMS - Membrane / Multi-pass membrane protein
  PMIDs: 10027968, 12712197
  Pfam: PF02705

2.A.72.3.3  High affinity K+ uptake transporter, Hak1, of 775 aas and 12 TMSs. It is involved in drought resistance and is influenced by the H+-ATPases, HA1 and HA2 (see TC# 3.A.3.3.9) (Cai et al. 2019).
  Example: Hak1 of Hordeum vulgare [Plants]
  Substrates: potassium(1+)
  Protein: O48941 - Hak1 aka HVHAK1 - Hordeum vulgare (Barley) - 12 TMS - Membrane / Multi-pass membrane protein
  PMIDs: 9437867
  Pfam: PF02705

2.A.72.3.4  Low affinity, Na+-sensitive K+ uptake transporter (vacuolar ?)PlantsHak2 of Hordeum vulgare
  Substrates: potassium(1+)
  Protein: Q9M7K3 - Hak2 - Hordeum vulgare (Barley) - 13 TMS - Membrane / Multi-pass membrane protein
  Pfam: PF02705

2.A.72.3.5  Dominant K+ uptake porter, Hak1 (47% identical to 3.A.72.3.4; 822aas) (Garciadeblas et al., 2007)
  Example: Hak1 of Physcomitrella patens (A5PH39) [Mosses]
  Substrates: potassium(1+)
  Protein: A5PH39 - HAK1 potassium transporter - Physcomitrella patens (Moss) - 13 TMS - Cell membrane / Lipid-anchor
  Pfam: PF02705

2.A.72.3.6  High affinity K+ transporter, HAKCV (expressed at an early stage during viral infection) (Greiner et al., 2011).
  Example: HAKCV of Paramecium bursaria Chlorella virus (A7J6G4) [Viruses]
  Substrates: potassium(1+)
  Protein: A7J6G4 - Putative uncharacterized protein N110R - Paramecium bursaria Chlorella virus FR483 (PBCV-FR483) - 13 TMS
  PMIDs: 17023017
  Pfam: PF02705

2.A.72.3.7  Potassium transporter 1 (OsHAK1)
  Example: HAK1 of Oryza sativa subsp. japonica [Plants]
  Substrates: potassium(1+)
  Protein: HAK1 (Q6VVA6) - Potassium transporter 1 - Oryza sativa subsp. japonica (Rice) - 12 TMS - Cell membrane / Multi-pass membrane protein
  PMIDs: 12447439, 16100779, 18089549, 15685292, 12376644, 19302972
  Pfam: PF02705

2.A.72.3.8  Potassium transporter 2 (AtKT2) (AtKUP2) (AtPOT2)PlantsPOT2 of Arabidopsis thaliana
  Substrates: potassium(1+)
  Protein: POT2 (O22881) - Potassium transporter 2 - Arabidopsis thaliana (Mouse-ear cress) - 12 TMS - Cell membrane / Multi-pass membrane protein
  PMIDs: 9350997, 10617197, 14593172, 9477571, 11826303, 11500563, 14506206, 15308754
  Pfam: PF02705

2.A.72.3.9  High affinity potassium transporter 5, HAK5 (Nieves-Cordones et al. 2014). It is essential for seed development and postgermination growth in low potassium (Pyo et al. 2010) and probably plays a role in drought resistance (Cai et al. 2019). In rice, it alters the cell architecture via ATP-dependent transmembrane auxin transport (Yang et al. 2020).
  Example: Hak5 of Arabidopsis thaliana [Plants]
  Substrates: potassium(1+)
  Protein: POT5 (Q9M7K4) - Potassium transporter 5 - Arabidopsis thaliana (Mouse-ear cress) - 13 TMS - Cell membrane / Multi-pass membrane protein

2.A.72.3.10  Tiny root hair-1 K+ transporter (TRH1) of 775 aas, also called K+ transporter-3 (POT3; KT3) or KUP4. It regulates root hair elongation (Daras et al. 2015).
  Example: TRH1 of Arabidopsis thaliana (Mouse-ear cress) [Plants]
  Substrates: potassium(1+)
  Protein: POT3 (Q9FE38) - Potassium transporter 3 - Arabidopsis thaliana (Mouse-ear cress) - 15 TMS - Cell membrane / Multi-pass membrane protein

2.A.72.3.11  K+ transporter, HAK1 of 777 aas and 13 TMSs (Guo et al. 2008). Also capable of anion channel activity at high voltages as those found in plants, fungi and bacteria, but not animal cells, possibly using to a new route formed by oligomerization (Pardo et al. 2015).
  Example: HAK1 of Nicotiana rustica (Aztec tobacco) [Plants]
  Substrates: potassium(1+)
  Protein: Q19A13 - Potassium transporter - Nicotiana rustica (Aztec tobacco) - 13 TMS - Membrane / Multi-pass membrane protein

2.A.72.3.12  KUP9 (POT9) potassium ion transporter of 807 aas and 14 TMSs. It is up-regluated upon salt stress (Yang et al. 2018).
  Example: KUP9 of Arabidopsis thaliana (Mouse-ear cress)
  Substrates: potassium(1+)
  Protein: POT9 (O49423) - Potassium transporter 9 - Arabidopsis thaliana (Mouse-ear cress) - 13 TMS - Cell membrane / Multi-pass membrane protein